# (Gal)1 (Neu5Ac)1
KEGG glycan G00405

Properties
Mass: 471.4
Composition: (Gal)1 (Neu5Ac)1

Cross-references
CCSD
:
661
4645
9939
10853
10854
25840
28895
32175
32197
33910
34223
37404
38320
38527
39412
39617
39619
41673
41693
41806
43397
43994
44007
45347
47323
48145
48236
48475
49194
49219
50775
50819
GlyTouCan:
G77824XV
JCGGDB:
JCGG-STR007665

References
Garner B et al. Structural elucidation of the N- and O-glycans of human apolipoprotein(a): role of o-glycans in conferring protease resistance. J Biol Chem 276:22200-8 (2001) PMID:11294842
